METTL2B (methyltransferase like 2B)
Signalling relations curated in SPIKE. Organism: Homo sapiens.

- Interacts with: ATP6V0D1 (IP) [PMID 16713569]